PITX3 (paired-like homeodomain 3)
Signalling relations curated in SPIKE. Organism: Homo sapiens.

Upstream: MIR133B activates (+) PITX3 by transcription regulation [Kim 2007, PMID 17761882]
Upstream: MIR133B inhibits (-) PITX3. Western blot [Kim 2007, PMID 17761882]